Reaction: ATP + Undecaprenol <-> ADP + Undecaprenyl phosphate (SABIO-RK)

Lactobacillus plantarum: undecaprenol kinase (EC 2.7.1.66). Source: Characterization of undecaprenol kinase from Lactobacillus plantarum (PMID 224936).
  - ATP + Undecaprenol => ADP + Undecaprenyl phosphate; activated by Sodium fluoride; cofactor Mg2+; rate law Michaelis-Menten; pH 8, 33 °C; concentration(ATP) 0.003 M, Km(Undecaprenol) 1.4e-05 M, concentration(unknown compound) 0.23 mg/ml, concentration(Undecaprenol) 0 to 0.0001 M, concentration(Mg2+) 0.01 M, Vmax 1.667e-08 mol s^-1 g^-1, concentration(Sodium fluoride) 0.00125 M
  - Undecaprenol + ATP => ADP + Undecaprenyl phosphate; activated by Sodium fluoride; cofactor Mg2+; pH 8, 33 °C; concentration(Undecaprenol) 2.9e-05 M, concentration(ATP) 0 to 0.003 M, concentration(Mg2+) 0.01 M, Km(ATP) 0.002 M, concentration(Sodium fluoride) 0.00125 M
Lactobacillus plantarum: undecaprenol kinase (EC 2.7.1.66). Source: Lipid activation of undecaprenol kinase from Lactobacillus plantarum (PMID 6251894).
  - Undecaprenol + ATP => ADP + Undecaprenyl phosphate; activated by Phosphatidylcholine; pH 8, 33 °C; Vmax 2.583e-08 mol s^-1 g^-1, concentration(ATP) 0.003 M, Km(Undecaprenol) 8e-06 M, concentration(Phosphatidylcholine) 0.00029 M